Pathway: NAD(+) biosynthesis
Organism: Solibacter usitatus (strain Ellin6076)

Class: Cofactor biosynthesis

Sub-pathway: deamido-NAD(+) from nicotinate D-ribonucleotide
Step 1 of 1: Probable nicotinate-nucleotide adenylyltransferase, gene nadD (Acid_4829), UniProt Q01X27, EC 2.7.7.18
  nicotinate beta-D-ribonucleotide + ATP + H(+) = deamido-NAD(+) + diphosphate [RHEA:22860]
  Evidence for the pathway: by sequence model
